1,2-dithiol-3-thione
Mus musculus, Comparative Toxicogenomics Database, MeSH C049325

1,2-dithiol-3-thione results in increased expression of mRNA:
- Cct3, Cct7, Dnajb11, Dnajb9, Eif3c, Eif3d, Eif3e, Eif6, Fkbp11, Fkbp5, Gspt1, Hsp90aa1, Hsp90ab1, Hsp90b1, Ppib, Psma1, Psma2, Psma4, Psma5, Psma6, Psma7, Psmb1, Psmb2, Psmb3, Psmb4, Psmb5, Psmb6, Psmc1, Psmc2, Psmc6, Psmd14, Psmd5, Psmd7, Psmd8, Ube2k, Usp14 (PMID 15375163)
- Bhmt, Creld2, Cyp4a10, Cyp4a14, Hspa5, Rbm3, S100a10, Sec23a, St3gal5, Sult1d1, Tubb3 (PMID 15302862)
- Cat, Gclc, Gsr, Gsta1, Gstm1, Nqo1 (PMID 18367636)
- Psmb7, Rpn1 (PMID 22959925)
- Hmox1 (PMID 8612205)

1,2-dithiol-3-thione results in decreased expression of mRNA:
- Alas2, Ca3, Cela1, Cyp4a12b, Cyp7b1, Dhcr7, Fasn, Fdps, Ghr, Glo1, Hsd3b2, Hsd3b5, Idi1, Lifr, Nat8f1, Nsdhl, Tsc22d1, Ttr (PMID 15302862)

1,2-dithiol-3-thione results in increased activity of protein:
- Cat, Nqo1 (PMID 18367636)
- Nfe2l2 (PMID 22495766)
- Psmb5 (PMID 22959925)

1,2-dithiol-3-thione results in increased expression of protein:
- Cat, Gclc, Gsr, Nqo1 (PMID 18367636)

1,2-dithiol-3-thione results in increased expression of:
- Cryz (PMID 7563217)

Interactions in context:
- 1,2-dithiol-3-thione inhibits the reaction [Tunicamycin results in increased expression of ATF4 mRNA] (PMID 22959925)
- 1,2-dithiol-3-thione inhibits the reaction [Tunicamycin results in increased expression of ATF6 mRNA] (PMID 22959925)
- NFE2L2 gene mutant form inhibits the reaction [1,2-dithiol-3-thione results in increased activity of CAT protein] (PMID 18367636)
- NFE2L2 gene mutant form inhibits the reaction [1,2-dithiol-3-thione results in increased expression of CAT mRNA] (PMID 18367636)
- NFE2L2 gene mutant form inhibits the reaction [1,2-dithiol-3-thione results in increased expression of CAT protein] (PMID 18367636)
- 1,2-dithiol-3-thione inhibits the reaction [Tunicamycin results in increased expression of DDIT3 mRNA] (PMID 22959925)
- benzyloxycarbonylleucyl-leucyl-leucine aldehyde inhibits the reaction [1,2-dithiol-3-thione inhibits the reaction [Tunicamycin results in increased expression of DDIT3 mRNA]] (PMID 22959925)
- Bortezomib inhibits the reaction [1,2-dithiol-3-thione inhibits the reaction [Tunicamycin results in increased expression of DDIT3 mRNA]] (PMID 22959925)
- 1,2-dithiol-3-thione inhibits the reaction [Tunicamycin results in increased expression of EIF2AK3 mRNA] (PMID 22959925)
- benzyloxycarbonylleucyl-leucyl-leucine aldehyde inhibits the reaction [1,2-dithiol-3-thione inhibits the reaction [Tunicamycin results in increased expression of EIF2AK3 mRNA]] (PMID 22959925)
- Bortezomib inhibits the reaction [1,2-dithiol-3-thione inhibits the reaction [Tunicamycin results in increased expression of EIF2AK3 mRNA]] (PMID 22959925)
- [1,2-dithiol-3-thione results in increased activity of NFE2L2 protein] which results in increased expression of GCLC mRNA (PMID 22495766)
- NFE2L2 gene mutant form inhibits the reaction [1,2-dithiol-3-thione results in increased expression of GCLC mRNA] (PMID 18367636)
- NFE2L2 gene mutant form inhibits the reaction [1,2-dithiol-3-thione results in increased expression of GCLC protein] (PMID 18367636)
- [1,2-dithiol-3-thione results in increased activity of NFE2L2 protein] which results in increased expression of GCLM mRNA (PMID 22495766)
- NFE2L2 gene mutant form inhibits the reaction [1,2-dithiol-3-thione results in increased expression of GSR mRNA] (PMID 18367636)
- NFE2L2 gene mutant form inhibits the reaction [1,2-dithiol-3-thione results in increased expression of GSR protein] (PMID 18367636)
- NFE2L2 gene mutant form inhibits the reaction [1,2-dithiol-3-thione results in increased expression of GSTA1 mRNA] (PMID 18367636)
- Tetradecanoylphorbol Acetate promotes the reaction [1,2-dithiol-3-thione results in increased expression of GSTA1 mRNA] (PMID 7568053)
- NFE2L2 gene mutant form inhibits the reaction [1,2-dithiol-3-thione results in increased expression of GSTM1 mRNA] (PMID 18367636)
- [1,2-dithiol-3-thione results in increased activity of NFE2L2 protein] which results in increased expression of GSTM2 mRNA (PMID 22495766)
- [1,2-dithiol-3-thione results in increased activity of NFE2L2 protein] which results in increased expression of HMOX1 mRNA (PMID 22495766)
- 1,2-dithiol-3-thione promotes the reaction [NFE2L2 results in decreased susceptibility to Acrolein] (PMID 18367636)
- 1,2-dithiol-3-thione promotes the reaction [NFE2L2 results in decreased susceptibility to Cadmium Chloride] (PMID 18367636)
- 1,2-dithiol-3-thione promotes the reaction [NFE2L2 results in decreased susceptibility to Hydrogen Peroxide] (PMID 18367636)
- 1,2-dithiol-3-thione promotes the reaction [NFE2L2 results in decreased susceptibility to linsidomine] (PMID 18367636)
- [1,2-dithiol-3-thione results in increased activity of NFE2L2 protein] inhibits the reaction [Hydrogen Peroxide results in increased oxidation of TXN1 protein] (PMID 22495766)
- [1,2-dithiol-3-thione results in increased activity of NFE2L2 protein] inhibits the reaction [Hydrogen Peroxide results in increased oxidation of TXN2 protein] (PMID 22495766)
- [1,2-dithiol-3-thione results in increased activity of NFE2L2 protein] which results in decreased susceptibility to Hydrogen Peroxide (PMID 22495766)
- [1,2-dithiol-3-thione results in increased activity of NFE2L2 protein] which results in increased expression of NQO1 mRNA (PMID 22495766)
- [1,2-dithiol-3-thione results in increased activity of NFE2L2 protein] which results in increased expression of PRDX1 mRNA (PMID 22495766)
- [1,2-dithiol-3-thione results in increased activity of NFE2L2 protein] which results in increased expression of PRDX3 mRNA (PMID 22495766)
- [1,2-dithiol-3-thione results in increased activity of NFE2L2 protein] which results in increased expression of TXN1 mRNA (PMID 22495766)
- [1,2-dithiol-3-thione results in increased activity of NFE2L2 protein] which results in increased expression of TXN2 mRNA (PMID 22495766)
- [1,2-dithiol-3-thione results in increased activity of NFE2L2 protein] which results in increased expression of TXNRD1 mRNA (PMID 22495766)
- [1,2-dithiol-3-thione results in increased activity of NFE2L2 protein] which results in increased expression of TXNRD2 mRNA (PMID 22495766)
- NFE2L2 gene mutant form inhibits the reaction [1,2-dithiol-3-thione results in increased activity of NQO1 protein] (PMID 18367636)
- NFE2L2 gene mutant form inhibits the reaction [1,2-dithiol-3-thione results in increased expression of NQO1 mRNA] (PMID 18367636)
- NFE2L2 gene mutant form inhibits the reaction [1,2-dithiol-3-thione results in increased expression of NQO1 protein] (PMID 18367636)

Effects on cell and tissue processes:
- [1,2-dithiol-3-thione results in increased activity of NFE2L2 protein] inhibits the reaction [Hydrogen Peroxide results in increased glutathione metabolic process], in Embryonic Structures (PMID 22495766)
- [1,2-dithiol-3-thione results in increased activity of NFE2L2 protein] inhibits the reaction [Hydrogen Peroxide results in increased protein oxidation], in Embryonic Structures (PMID 22495766)
- [1,2-dithiol-3-thione results in increased activity of NFE2L2 protein] inhibits the reaction [Hydrogen Peroxide affects response to oxidative stress], in Embryonic Structures (PMID 22495766)
